Pathway figure: Epigenetic regulation-mediated disorders in dopamine transporter endocytosis: A novel mechanism for the pathogenesis of Parkinson's disease
Paper: Epigenetic regulation-mediated disorders in dopamine transporter endocytosis: A novel mechanism for the pathogenesis of Parkinson's disease. Ziqi Liang, et al. Theranostics. 2025;15(6). PMC11840736, F2
Text mining of the figure suggests these Homo sapiens genes: BDNF, HIP1R, PICALM

Caption: The regulation of DAT endocytosis is mediated by BDNF-TrkB signaling pathway
